citronellal
Stomoxys calcitrans, Comparative Toxicogenomics Database, MeSH C108217

Effects on cell and tissue processes:
- citronellal results in increased chemosensory behavior (PMID 23564737)
- citronellal results in decreased flight behavior (PMID 23564737)
- citronellal results in increased positive regulation of chemorepellent activity (PMID 23564737)
- citronellal results in decreased positive regulation of host-seeking behavior (PMID 23564737)
- citronellal results in increased response to odorant, in Arthropod Antennae (PMID 23564737)
